L-lysine biosynthesis via DAP pathway in Polaromonas sp. (strain JS666 / ATCC BAA-500)

Class: Amino-acid biosynthesis

Sub-pathway: LL-2,6-diaminopimelate from (S)-tetrahydrodipicolinate (succinylase route)
Step 3 of 3: Succinyl-diaminopimelate desuccinylase, gene dapE (Bpro_1994), UniProt Q12C18, EC 3.5.1.18
  N-succinyl-(2S,6S)-2,6-diaminopimelate + H2O = (2S,6S)-2,6-diaminopimelate + succinate [RHEA:22608]
  Cofactors: Zn(2+), Co(2+)
  Evidence for the pathway: by sequence model
